SMT3 (SGD:S000002918)
Organism: Saccharomyces cerevisiae S288C
Type: Gene Ontology causal activity model

Annotated activities:
- SMT3 acts in protein sumoylation [direct assay: PMID 9312010]
- SMT3 has protein tag activity [direct assay: PMID 10579719]
Other statements:
- SMT3 (located in condensed nuclear chromosome) [direct assay: PMID 16782016]
- SMT3 (located in nucleus) [direct assay: PMID 10579719]
- SMT3 (located in septin ring) [direct assay: PMID 10364461]